7-cyano-7-deazaguanine biosynthesis in Polaromonas sp. (strain JS666 / ATCC BAA-500)

Class: Purine metabolism

Member: 7-cyano-7-deazaguanine synthase, gene queC (Bpro_0734), UniProt Q12FK2, EC 6.3.4.20
  7-carboxy-7-carbaguanine + NH4(+) + 2 ATP => 7-cyano-7-carbaguanine + 2 AMP + 2 diphosphate + 2 H(+) [RHEA:27982]
  7-carboxy-7-carbaguanine + ATP + H(+) => 7-carboxyadenylyl-7-carbaguanine + diphosphate [RHEA:85175]
  7-carboxyadenylyl-7-carbaguanine + NH4(+) => 7-amido-7-carbaguanine + AMP + 2 H(+) [RHEA:85179]
  7-amido-7-carbaguanine + ATP => 7-iminomethyladenylyl-7-carbaguanine + diphosphate [RHEA:85183]
  7-iminomethyladenylyl-7-carbaguanine => 7-cyano-7-carbaguanine + AMP + H(+) [RHEA:85187]
  Cofactors: Zn(2+)
  Evidence for the pathway: by sequence model
